Rapidly progressive glomerulonephritis
KEGG disease H01688
Category: Urinary system disease

Rapidly progressive glomerulonephritis (RPGN) or crescentic glomerulonephritis is a life-threatening disease that destroys kidneys over a period of days to weeks. Proliferation of epithelial cells and infiltration of inflammatory cells lead to glomerular crescent formation and disruption of the specialized microvascular network in the glomerulus. This causes hematuria, albuminuria and loss of renal function. From an immunopathologic standpoint, primary RPGN is divided into pauci-immune GN (PICG), anti-glomerular basement membrane antibody (anti-GBM) GN, and immune complex GN. PIGN, the most common etiology of primary RPGN, refers to a necrotizing glomerulonephritis with few or no immune deposits by immunofluorescence or electron microscopy. Approximately 90% of patients with PICG have circulating ANCA antibodies, leading to the systemic small vessel vasculitis such as granulomatosis with polyangiitis (GPA). Corticosteroids and cyclophosphamide are the first-line treatment, but infection is the most common cause of death of RPGN patients. Several new treatment strategies, such as leukocytaphereis (LCAP) and intravenous immunoglobulin (IVIg), have become available and these treatments have made it possible to treat high-risk RPGN patients without inducing serious immunosuppressive states.

## Classification
Human diseases in ICD-11 classification > 16 Diseases of the genitourinary system > Diseases of the urinary system > Glomerular diseases > GB40  Nephritic syndrome

## Comment
See also H01655 Wegener's granulomatosis

## Cross-references
ICD-11: GB40
MeSH: C538458

## References
Cheungpasitporn W et al. Rapidly progressive glomerulonephritis due to coexistent anti-glomerular basement membrane disease and fibrillary glomerulonephritis. Clin Kidney J 9:97-101 (2016) doi:10.1093/ckj/sfv126
Bollee G et al. Epidermal growth factor receptor promotes glomerular injury and renal failure in rapidly progressive crescentic glomerulonephritis. Nat Med 17:1242-50 (2011) doi:10.1038/nm.2491
